Regulator: 10-formyltetrahydrofolate(2-)
Type: small molecule
Organism: Homo sapiens
Identifier: CHEBI:57454

Targets:
- 10-formyltetrahydrofolate(2-) (small molecule) up-regulates the quantity of (6S)-5,6,7,8-tetrahydrofolate(2-) (small molecule) as its precursor. PMID 11381136
- 10-formyltetrahydrofolate(2-) (small molecule) up-regulates the quantity of 5-formamido-1-(5-phospho-D-ribosyl)imidazole-4-carboxamide(2-) (small molecule) as its precursor. PMID 33179964
- 10-formyltetrahydrofolate(2-) (small molecule) up-regulates the quantity of N(2)-formyl-N(1)-(5-phospho-beta-D-ribosyl)glycinamide(2-) (small molecule) as its precursor. PMID 11381136
- 10-formyltetrahydrofolate(2-) (small molecule) up-regulates the quantity of formate (small molecule) as its precursor. PMID 18767138